MNXR163644: Nalpha-[(3R)-hydroxy-acyl]-L-ornithine O-acyltransferase

Reaction: Acyl-[acyl-carrier protein] + Lyso-ornithine lipid = Acyl-carrier protein + Ornithine lipid
Not balanced or not checked.
Compounds:
- Acyl-[acyl-carrier protein] (MNXM729094; keggC:C00173), C3H4OS*2, charge 0, SMILES [*]CCC(=O)S[*]
- Lyso-ornithine lipid (MNXM743687; keggC:C21680), C8H15N2O4*, charge 0, SMILES [*]C(O)CC(=O)NC(CCCN)C(=O)O
- Acyl-carrier protein (MNXM740694; keggC:C00229), H4S*, charge 0, SMILES [H]S[*]([H])([H])[H]
- Ornithine lipid (MNXM743683; keggC:C21672), C9H14N2O5*2, charge 0, SMILES [*]C(=O)OC([*])CC(=O)NC(CCCN)C(=O)O
EC numbers: 2.3.1.270 (lyso-ornithine lipid O-acyltransferase)

The same reaction in each source database:
- KEGG R12086 (Nalpha-[(3R)-hydroxy-acyl]-L-ornithine O-acyltransferase): Lyso-ornithine lipid + Acyl-[acyl-carrier protein] <=> Ornithine lipid + Acyl-carrier protein
